hypothetical protein (PA1195)

Organism: Pseudomonas aeruginosa PAO1
Location: Cytoplasmic
Specific function: hydrolase activity, acting on carbon-nitrogen (but not peptide) bonds, in linear amidines